Organism: Homo sapiens

Subunits:
Eukaryotic translation initiation factor 3 subunit B (EIF3B, UniProt P55884). Component of the eukaryotic translation initiation factor 3 (eIF-3) complex, which is required for several steps in the initiation of protein synthesis. The eIF-3 complex associates with the 40S ribosome and facilitates the recruitment of eIF-1, eIF-1A, eIF-2:GTP:methionyl-tRNAi and eIF-5 to form the 43S pre-initiation complex (43S PIC). The eIF-3 complex stimulates mRNA recruitment to the 43S PIC and scanning of the mRNA for AUG recognition. The eIF-3 complex is also required for disassembly and recycling of post-termination ribosomal complexes and subsequently prevents premature joining of the 40S and 60S ribosomal subunits prior to initiation.
Eukaryotic translation initiation factor 3 subunit G (EIF3G, UniProt O75821). Component of the eukaryotic translation initiation factor 3 (eIF-3) complex, which is required for several steps in the initiation of protein synthesis. The eIF-3 complex associates with the 40S ribosome and facilitates the recruitment of eIF-1, eIF-1A, eIF-2:GTP:methionyl-tRNAi and eIF-5 to form the 43S preinitiation complex (43S PIC). The eIF-3 complex stimulates mRNA recruitment to the 43S PIC and scanning of the mRNA for AUG recognition. The eIF-3 complex is also required for disassembly and recycling of post-termination ribosomal complexes and subsequently prevents premature joining of the 40S and 60S ribosomal subunits prior to initiation. This subunit can bind 18S rRNA.
Eukaryotic translation initiation factor 3 subunit I (EIF3I, UniProt Q13347). Component of the eukaryotic translation initiation factor 3 (eIF-3) complex, which is required for several steps in the initiation of protein synthesis. The eIF-3 complex associates with the 40S ribosome and facilitates the recruitment of eIF-1, eIF-1A, eIF-2:GTP:methionyl-tRNAi and eIF-5 to form the 43S preinitiation complex (43S PIC). The eIF-3 complex stimulates mRNA recruitment to the 43S PIC and scanning of the mRNA for AUG recognition. The eIF-3 complex is also required for disassembly and recycling of post-termination ribosomal complexes and subsequently prevents premature joining of the 40S and 60S ribosomal subunits prior to initiation.

Enzyme or complex: EIF3 complex (EIF3B, EIF3G, EIF3I)